Pathway figure: Some of the respiratory syncytial virus’s immune-evading mechanisms
Paper: Interactions Between Bovine Respiratory Syncytial Virus and Cattle: Aspects of Pathogenesis and Immunity. Lariane da Silva Barcelos, et al. Viruses. 2024 Nov;16(11). PMC11598946, F5
Text mining of the figure suggests these Homo sapiens genes: TLR3, TLR4, MYD88, IRF3, LZTR1, MAVS, NOD2

Caption: Schematic representation of some of the respiratory syncytial virus’s immune-evading mechanisms. (A) NS2 interacts with the CARD domain of RIG-I; (B) NS1 binds to MAVS, the adaptor protein used by the RIG-I receptor on the signaling pathway. These interventions inhibit IRF3 activation, preventing downstream pathway events and hindering type I IFN production. (C) N protein is involved in sequestering the P65 subunit of NFκB into intracytoplasmic inclusion bodies, leading to decreased translocation to the nucleus; (D) The SH protein interferes with pro-inflammatory cytokines’ production through the NFκB pathway. (E) Interference with IRF3 and NFκB pathways modulates the function of DCs and may suppress their maturation, resulting in decreased IL-12, which is essential for CD8 T-cell differentiation and viral clearance, and increased IL-4, leading to poorly protective and potentially detrimental Th2-biased responses. (F) BRSV infection may induce Th17 differentiation, contributing to neutrophil accumulation, NETosis, and oxidative stress, which are thought to enhance pathology. (G) BRSV-secreted G protein (sG) acts as a decoy antigen, sequestering antibodies away from the actual virion. Abbreviations: BRSV = bovine respiratory syncytial virus; dsRNA = double-stranded RNA; ssRNA = single-stranded RNA; TLR-3 and TLR-4 = toll-like receptor 3 and 4; TRIF = toll interleukin 1 receptor (TIR)-domain-containing adaptor protein inducing interferon-beta; IRF3 = interferon regulatory factor 3; NFκB = nuclear factor kappa-light-chain-enhancer of activated B-cells; IL-4 and IL-12 = interleukin 4 and 12 F protein = fusion protein; SH = small hydrophobic protein; NS1 and 2 = nonstructural proteins 1 and 2; G = major attachment glycoprotein; N = nucleoprotein; MyD88 = myeloid differentiation primary-response 88; MAVS = mitochondrial antiviral-signaling protein; NOD2 = nucleotide oligomerization domain 2; RIG-I = retinoic acid-inducible gene I; MDA-5 = melanoma differentiation-associated protein 5; Th1, Th2 and Th17 = T helper cells 1, 2 and 17; IFNs = interferons. Figure created using BioRender (BioRender.com/e06u568)
